D-glycero-D-manno-heptose 7-phosphate biosynthesis in Leptospira borgpetersenii serovar Hardjo-bovis (strain L550)

Class: Carbohydrate biosynthesis

Sub-pathway: D-glycero-alpha-D-manno-heptose 7-phosphate and D-glycero-beta-D-manno-heptose 7-phosphate from sedoheptulose 7-phosphate
Step 1 of 1: Phosphoheptose isomerase, gene gmhA (LBL_1368), UniProt Q051Y7, EC 5.3.1.28
  2 D-sedoheptulose 7-phosphate = D-glycero-alpha-D-manno-heptose 7-phosphate + D-glycero-beta-D-manno-heptose 7-phosphate [RHEA:27489]
  Cofactors: Zn(2+)
  Location: Cytoplasm
  Function: Catalyzes the isomerization of sedoheptulose 7-phosphate in D-glycero-D-manno-heptose 7-phosphate.
  Evidence for the pathway: by sequence model
